4-hydroxythreonine-4-phosphate dehydrogenase (pdxA, PA0593); also called 4-(phosphohydroxy)-L-threonine dehydrogenase

Organism: Pseudomonas aeruginosa PAO1
Location: Cytoplasm
General function: Involved in 4-hydroxythreonine-4-phosphate dehydrogenase activity
Specific function: Catalyzes the NAD(P)-dependent oxidation of 4- (phosphohydroxy)-L-threonine (HTP) into 2-amino-3-oxo-4- (phosphohydroxy)butyric acid which spontaneously decarboxylates to form 3-amino-2-oxopropyl phosphate (AHAP)

Metabolites
1-Amino-propan-2-one-3-phosphate; 1-Deoxy-D-xylulose 5-phosphate; 2-Amino-3-oxo-4-phosphonooxybutyrate; 3-Amino-2-oxopropyl phosphate; Carbon dioxide; Hydrogen ion; NAD; NADH; O-Phospho-4-hydroxy-L-threonine; Phosphate; Pyridoxine 5'-phosphate; Water

Gene Ontology
Function: 4-hydroxythreonine-4-phosphate dehydrogenase activity; binding; catalytic activity; NAD or NADH binding; nucleotide binding; oxidoreductase activity; oxidoreductase activity, acting on CH-OH group of donors; oxidoreductase activity, acting on the CH-OH group of donors, NAD or NADP as acceptor
Process: metabolic process; oxidation reduction; pyridoxine biosynthetic process; pyridoxine metabolic process; small molecule metabolic process; vitamin B6 metabolic process; vitamin metabolic process; water-soluble vitamin metabolic process